MNXR180436: Average PG Lipid

Reaction: CMP (MNXM1103302) + Phosphatidylglycerol (MNXM725992) + 2 CoA (MNXM727276) + 2 phosphate (MNXM9) = CTP (MNXM1103718) + 2 Carbon (MNXM16525) + 2 sn-glycerol 3-phosphate (MNXM66) + 2 H2O (WATER)
Not balanced or not checked.
EC numbers: 2.3.1.15 (glycerol-3-phosphate 1-O-acyltransferase); 2.3.1.51 (1-acylglycerol-3-phosphate O-acyltransferase); 2.7.7.41 (phosphatidate cytidylyltransferase); 2.7.8.5 (CDP-diacylglycerol--glycerol-3-phosphate 1-phosphatidyltransferase); 3.1.3.27 (phosphatidylglycerophosphatase)

The same reaction in each source database:
- ModelSEED rxn33925 (Average PG Lipid; JM_Cre_224): 2 H2O + CTP + 2 Glycerol-3-phosphate + 2 C = 2 Phosphate + 2 CoA + CMP + Phosphatidylglycerol
